fadH (2,4-dienoyl-CoA reductase [(2E)-enoyl-CoA-producing], P42593), Escherichia coli K-12
============================================================

Lipid metabolism enzyme curated in SwissLipids (SLP:000001817). Curated reactions: 1.

- (2E,4E)-decadienoyl-CoA + NADPH + H(+) => (2E)-decenoyl-CoA + NADP(+) [RHEA:53298]